Homaline
KEGG compound C10599

## Properties
Formula: C30H42N4O2
Exact mass: 490.3308
Mol weight: 490.68

## Cross-references
CAS: 20410-93-9
PubChem: 12782
ChEBI: 5746
KNApSAcK: C00002344
NIKKAJI: J1.969.624C
